zgc:193541, zgc:193541 (Danio rerio)
====================================

Lipid-related gene in the LIPID MAPS Proteome Database (LMP012030). Gene ID 557217. UniProt B3DFK4.

Synonyms: zgc:193520